Transferred to 1.17.4.4
EC 1.1.4.1
Class: Oxidoreductases > Acting on the CH-OH group of donors > With a disulfide as acceptor

[Comment]
  Transferred entry: vitamin-K-epoxide reductase (warfarin-sensitive). Now EC 1.17.4.4, vitamin-K-epoxide reductase (warfarin-sensitive)

[History]
  EC 1.1.4.1 created 1989, deleted 2014
